One subsystem of Koduru2022 - Lactobacillus plantarum JDM1 (BioModels MODEL2210190007), a genome-scale metabolic model of Lactiplantibacillus plantarum JDM1: 13 reactions and 11 genes.

1. ATP phosphoribosyltransferase, EC 2.4.2.17
   ATP + 5-Phospho-alpha-D-ribose 1-diphosphate -> Diphosphate + 1-(5-Phosphoribosyl)-ATP  (cytosol)
   Genes: COBRAProtein122

2. phosphoribosyl-ATP pyrophosphatase, EC 3.6.1.31
   H2O + 1-(5-Phosphoribosyl)-ATP -> H+ + Diphosphate + 1-(5-Phosphoribosyl)-AMP  (cytosol)
   Genes: COBRAProtein614

3. phosphoribosyl-AMP cyclohydrolase, EC 3.5.4.19
   H2O + H+ + 1-(5-Phosphoribosyl)-AMP -> 1-(5-Phosphoribosyl)-5-[(5-phosphoribosylamino)methylideneamino]imidazole-4-carboxamide  (cytosol)
   Genes: COBRAProtein612

4. 1-(5-phosphoribosyl)-5-[(5-phosphoribosylamino)methylideneamino)imidazole-4-carboxamide isomerase, EC 5.3.1.16
   1-(5-Phosphoribosyl)-5-[(5-phosphoribosylamino)methylideneamino]imidazole-4-carboxamide <-> 5-[(5-phospho-1-deoxyribulos-1-ylamino)methylideneamino]-1-(5-phosphoribosyl)imidazole-4-carboxamide  (cytosol)
   Genes: COBRAProtein618

5. Imidazole-glycerol-3-phosphate synthase, EC 4.1.3.-, 2.4.2.-
   L-Glutamine + 5-[(5-phospho-1-deoxyribulos-1-ylamino)methylideneamino]-1-(5-phosphoribosyl)imidazole-4-carboxamide -> 5-Amino-1-(5-Phospho-D-ribosyl)imidazole-4-carboxamide + D-erythro-1-(Imidazol-4-yl)glycerol 3-phosphate + L-Glutamate + 2 H+  (cytosol)
   Genes: COBRAProtein402 and COBRAProtein403

6. imidazoleglycerol-phosphate dehydratase, EC 4.2.1.19
   D-erythro-1-(Imidazol-4-yl)glycerol 3-phosphate + H+ -> H2O + 3-(Imidazol-4-yl)-2-oxopropyl phosphate  (cytosol)
   Genes: COBRAProtein387

7. histidinol-phosphate transaminase, EC 2.6.1.9
   L-Glutamate + 3-(Imidazol-4-yl)-2-oxopropyl phosphate -> 2-Oxoglutarate + H+ + L-Histidinol phosphate  (cytosol)
   Genes: COBRAProtein399

8. histidine transaminase, EC 2.6.1.38
   2-Oxoglutarate + L-Histidine <-> L-Glutamate + Imidazole pyruvate  (cytosol)

9. histidinol-phosphatase, EC 3.1.3.15
   H2O + L-Histidinol phosphate -> L-Histidinol + Phosphate  (cytosol)
   Genes: COBRAProtein388 or COBRAProtein387

10. histidinol dehydrogenase, EC 1.1.1.23
   H2O + L-Histidinol + 2 NAD+ -> 3 H+ + L-Histidine + 2 NADH  (cytosol)
   Genes: COBRAProtein386

11. histidine decarboxylase, EC 4.1.1.22
   H+ + L-Histidine -> CO2 + Histamine  (cytosol)

12. histide/histamine antiporter
   L-Histidine (his-L_c) + Histamine (hista_e) <-> L-Histidine (his-L_e) + Histamine (hista_c)  (cytosol)

13. N Formimino L glutamate formiminohydrolase, EC 3.5.3.8
   N-Formimidoyl-L-glutamate + H2O -> Formamide + L-Glutamate  (cytosol)
   Genes: COBRAProtein80

Subsystem: Histidine metabolism